One subsystem of Bordbar2011_TissueSpecific-Adipocyte_MetabolicNetwork (BioModels MODEL1111070000), a genome-scale metabolic model of Homo sapiens: 1 reaction.

1. superoxide dismutase, peroxisome
   2 H+ + 2 Superoxide -> Hydrogen peroxide + O2  (peroxisome)

Subsystem: ROS Detoxification